KLRC2: innate immunity interactions
Curated in InnateDB. Organism: Homo sapiens.

Complex of 3 interactors (physical association). surface plasmon resonance, PMID 18448674
Complex of 3 interactors (physical interaction). anti tag coimmunoprecipitation, PMID 15845448
Complex of 3 interactors (physical interaction). nuclear magnetic resonance, PMID 20890284; anti tag coimmunoprecipitation, PMID 20890284
Complex of 4 interactors (physical association). anti tag coimmunoprecipitation, PMID 15845448
KLRC2 interacts with TYROBP (physical association). anti tag coimmunoprecipitation, PMID 20890284